Pathway figure: Eritoran Attenuates Hepatic Inflammation and Fibrosis in Mice with Chronic Liver Injury
Paper: Eritoran Attenuates Hepatic Inflammation and Fibrosis in Mice with Chronic Liver Injury. Yun-Cheng Hsieh, et al. Cells. 2021 Jun;10(6):1562. PMC8235164, F12
Text mining of the figure suggests these Homo sapiens genes: IRF6, TLR4, MYD88, MAPK8, MAPK9, MAPK10, CRK, MAPK14, MAPK1, AIMP2, GRAP2, AHSA1, POLDIP2, MAPK11, MAPK12, MAPK13, RELA, SYT1, GORASP1, WNK1, TGFB1, FUT1

Caption: The proposed scheme of the regulation mechanism of eritoran in mice with chronic liver injury. The increased lipopolysaccharide (LPS) due to the increased gut permeability in the fast-food diet-fed or tetrachloride-injured mice [,] entered the liver and bound toll-like receptor 4 (TLR4) on the Kupffer cells or hepatic stellate cells (HSCs). In Kupffer cells, LPS activated myeloid differentiation factor 88 (MyD88), leading to the NF-κB p65 nuclear translocation and increased phosphorylation of p38 and c-Jun N-terminal kinase (JNK), which contributed to increased production of proinflammatory cytokines and inflammation. The secreted transforming growth factor-β1 (TGF-β1) from Kupffer cells could promote HSC activation. On the other hand, LPS binding to TLR4 of HSCs could also activate MyD88, leading to the NF-κB p65 nuclear translocation, which contributed to HSC activation and liver fibrosis [,,,]. Eritoran blocked the TLR4 signaling pathway by competing with LPS for binding sites on Kupffer cells and HSCs, leading to downregulation of the MyD88-dependent NF-κB and JNK/p38 pathways, which contributed to attenuation in hepatic inflammation and fibrosis. Blue arrow: upregulation; red arrow: downregulation.
